MetaCyc pathway: 2-hydroxypenta-2,4-dienoate degradation

4 reactions in ModelSEED biochemistry, ordered through shared intermediates.

1. rxn00171 | acetaldehyde:NAD+ oxidoreductase (CoA-acetylating) | NAD + CoA + Acetaldehyde <=> NADH + Acetyl-CoA + H+ | EC 1.2.1.10; dG'0 -4.9 +/- 0.6 kcal/mol (openTECR)
2. rxn00540 | 4-hydroxy-2-oxopentanoate pyruvate-lyase (acetaldehyde-forming) | Pyruvate + Acetaldehyde <=> 4-Hydroxy-2-oxovalerate | EC 4.1.3.39; dG'0 -2.4 +/- 0.5 kcal/mol (eQuilibrator)
3. rxn46208 | unnamed reaction | 4-Hydroxy-2-oxovalerate <=> H2O + (2Z)-2-hydroxypenta-2,4-dienoate | dG'0 5.1 +/- 0.5 kcal/mol (eQuilibrator)
4. rxn17400 | 2-keto-4-pentenoate (vinylpyruvate)hydratase | H2O + 2-keto-4-pentenoate <=> 4-Hydroxy-2-oxovalerate | EC 4.2.1.80; dG'0 -0.6 +/- 0.4 kcal/mol (eQuilibrator)

Classes: Benzoate Degradation; Mandelate Degradation; Catechol Degradation; Toluene Degradation; L-tryptophan Degradation; Carboxylate Degradation; Proteinogenic Amino Acid Degradation; Amino Acid Degradation; Aromatic Compound Degradation; Degradation/Utilization/Assimilation

Contained in: catechol degradation I (meta-cleavage pathway); 3-phenylpropanoate and 3-(3-hydroxyphenyl)propanoate degradation; toluene degradation II (aerobic) (via 4-methylcatechol); toluene degradation I (aerobic) (via o-cresol); toluene degradation V (aerobic) (via toluene-cis-diol); p-cumate degradation; catechol degradation II (meta-cleavage pathway); naphthalene degradation to acetyl-CoA; p-cymene degradation; meta cleavage pathway of aromatic compounds; L-tryptophan degradation IX; L-tryptophan degradation XII (Geobacillus)